Organism: Streptococcus pneumoniae serotype 4 (strain ATCC BAA-334 / TIGR4)

Sub-pathway: UMP from uracil
Step 1 of 1: Uracil phosphoribosyltransferase, gene upp (SP_0745), UniProt Q97RQ3, EC 2.4.2.9
  UMP + diphosphate = 5-phospho-alpha-D-ribose 1-diphosphate + uracil [RHEA:13017]
  Cofactors: Mg(2+)
  Regulation: Allosterically activated by GTP.
  Function: Catalyzes the conversion of uracil and 5-phospho-alpha-D-ribose 1-diphosphate (PRPP) to UMP and diphosphate.
  Evidence for the pathway: by sequence model

Sub-pathway: UMP from uridine
Step 1 of 1: Uridine kinase, gene udk (SP_1208), UniProt P67413, EC 2.7.1.48
  uridine + ATP = UMP + ADP + H(+) [RHEA:16825]
  cytidine + ATP = CMP + ADP + H(+) [RHEA:24674]
  Location: Cytoplasm
  Evidence for the pathway: by sequence model

Pathway: UMP biosynthesis via salvage pathway (pyrimidine metabolism) in Streptococcus pneumoniae serotype 4 (strain ATCC BAA-334 / TIGR4).
